chlorobactene biosynthesis

Organisms with evidence: Streptomyces griseus, Phaffia rhodozyma, Picosynechococcus sp. PCC 7002, Arabidopsis thaliana, Brevibacterium linens, Chlorobaculum tepidum, Oryza sativa Japonica Group, Candidatus Thiodictyon syntrophicum str. Cad16, Chlorobium phaeobacteroides DSM 266, Narcissus pseudonarcissus, Pantoea ananatis, Solanum lycopersicum
Source: MetaCyc
The source copy stores no step order; order and directions below are inferred from shared metabolites.

Identifier: PWY-7939
Pathway class: C40 Carotenoid Biosynthesis
Expected taxonomic range: Chlorobiaceae

Steps:
1. all-trans-lycopene => γ-carotene (EC 5.5.1.19; RXN1F-150)
   enzyme: lycopene β-cyclase [Streptomyces griseus], encoded by crtY (Q9EXK5)
   enzyme: lycopene β-cyclase [Xanthophyllomyces dendrorhous], encoded by crtYB (Q7Z859)
   enzyme: lycopene β-cyclase [Synechococcus sp. PCC 7002], encoded by cruA (A5A545)
   enzyme: lycopene β-cyclase [Arabidopsis thaliana], encoded by LYC (At3g10230); located in plastid
   enzyme: lycopene β-cyclase [Brevibacterium linens], encoded by crtYd (Q9KK79) + crtYc (Q9KK78)
   enzyme: lycopene β-monocyclase [Chlorobaculum tepidum], encoded by cruA (Q8KF75)
   enzyme: lycopene β-cyclase [Oryza sativa], encoded by LYCb (Q6YUU2); cofactors: FADH2
   enzyme: lycopene β-cyclase [Candidatus Thiodictyon syntrophicum str. Cad16], encoded by crtY (G3G010)
   enzyme: lycopen β-monocyclase [Chlorobium phaeobacteroides DSM 266], encoded by cruA (A1BDQ4)
   enzyme: lycopene β cyclase [Narcissus pseudonarcissus], encoded by LCY1 (Q40424)
   enzyme: lycopene β-cyclase [Pantoea ananatis], encoded by crtY (P21687)
   enzyme: lycopene β- cyclase [Solanum lycopersicum], encoded by CrtL-b (Q43503)
2. γ-carotene + 2 oxidized unknown electron carrier => chlorobactene + 2 reduced unknown electron carrier (EC 1.3.99.39; RXN-19135)
   enzyme: γ-carotene β-ring desaturase [Chlorobaculum tepidum], encoded by crtU (CT0323)

Genes (10): crtY, crtYB, cruA, LYC, crtYd, crtYc, LYCb, LCY1, CrtL-b, crtU
